Protein: CDC42EP4 (CDC42 effector protein 4)
Species: Homo sapiens
Database: PhosphoSitePlus regulatory sites
Protein type: Cytoskeletal
UniProt: Q9H3Q1

Modified sites with a known effect (2):
- S18 phosphorylation: SVHSKRRsRADLTAE | function: molecular association, regulation | process: cell motility, induced; cytoskeletal reorganization | protein binding: CDC42 (disrupted); ARHGEF17 (induced); PARD6G (induced) | note: ARHGEF-phosphoCEP4 interaction activates Rac, activated Rac increased filopodium formation | PMID 25086031
- S80 phosphorylation: SSKRSLLsRKFRGSK | domain PBD | function: molecular association, regulation | process: cell motility, induced; cytoskeletal reorganization | protein binding: CDC42 (disrupted); ARHGEF17 (induced); PARD6G (induced) | note: ARHGEF-phosphoCEP4 interaction activates Rac, activated Rac increased filopodium formation | PMID 25086031
